MNXR131200: reaction in the MetaNetX namespace

Reaction: diphosphate (MNXM11) + L-Glutamyl-tRNA(Asp) (MNXM168128) + AMP (MNXM728294) = ATP (MNXM3) + L-glutamate (MNXM741173) + tRNAasp (MNXM90752)
Not balanced or not checked.
EC numbers: 6.1.1

The same reaction in each source database:
- SABIO-RK 12292: ATP + L-Glutamate + tRNA(Asp) = Diphosphate + AMP + L-Glutamyl-tRNA(Asp)
